Curated chemical-gene interactions, Comparative Toxicogenomics Database
Organism: Rattus norvegicus

The compound results in decreased activity of protein:
- Abcc1 (PMID 12893836)

Interactions in context:
- [the compound results in decreased activity of ABCC1 protein] which results in increased uptake of Vincristine (PMID 12893836)

Compound: Sulfinpyrazone (MeSH D013442)
